Organism: Homo sapiens

Receptors in cell-cell communication lists:
1. CUBN (Cubilin): listed by ConnectomeDB2025; PMID 9572993

Ligand: CBLIF
Protein name: Cobalamin binding intrinsic factor